Type: chemical
Organism: Homo sapiens

Targets:
1. [this chemical] down-regulates the activity of SCN2A by chemical inhibition. PMID 1658608

Regulator: carbamazepine
Identifier: CHEBI:3387